ZDB-PUB-190118-7 C-reactive protein binding model
GO-CAM causal activity model. Organism: Danio rerio.
Gene products: crp2, crp5, crp7

Activities:
1. cholesterol binding, enabled by crp2 [PMID 30653529]
   input: cholesterol [PMID 30653529]

2. cholesterol binding, enabled by crp5 [PMID 30653529]
   input: cholesterol [PMID 30653529]

3. cholesterol binding, enabled by crp7 [PMID 30653529]
   input: cholesterol [PMID 30653529]

4. oxysterol binding, enabled by crp7 [PMID 30653529]
   input: 25-hydroxycholesterol [PMID 30653529]